Source: MetaCyc pathway diagram

Processes:
1. H2O + thiocyanate => cyanate + hydrogen sulfide

Pathway name: thiocyanate degradation I

Identifier: P581-PWY
